cis-dodec-3-enoyl-acp (cpd16608) in ModelSEED biochemistry

Formed in:
- (2E)-Dodecenoyl-[acp] <=> cis-dodec-3-enoyl-acp (rxn12308)
Consumed in:
- Malonyl-acyl-carrierprotein- + cis-dodec-3-enoyl-acp <=> CO2 + ACP + cis-3-oxotetradec-4-enoyl-acp (rxn12314)